Accumulation, Highly carboxylated porphyrins leads to Uroporphyria
Key event relationship 866, AOP-Wiki
Upstream event: Accumulation, Highly carboxylated porphyrins
Downstream event: Uroporphyria

Taxa (evidence): mouse (high), rat (high), human (high), chicken (high), herring gull (high)
Life stages: Adult (high), Juvenile (high)
Sex: Unspecific

Part of:
- Aryl hydrocarbon receptor activation leading to uroporphyria (AOP 131)

Description:
Accumulation of porphyrins causes both physical and chemical damage to tissues, resulting in what is generally termed porphyria. The ability of porphyrins to absorb light of 400–410 nm (the Soret band) is the key factor in producing the photocutaneous lesions observed on sun exposed areas in affected individuals. The porphyrins absorb this light and enter a high energy state, which is then transferred to molecular oxygen resulting in reactive oxygen species (ROS). These ROS cause phototoxic damage and further catalyze the oxidation of porphyrinogens to porphyrins. Some porphyrins, mainly uroporphyrin and heptacarboxyl porphyrin, form needle-shaped crystals resulting in hydrophilic cytoplasmic inclusions[1]. Porphyrins demonstrate a range of water solubilities, and therefore show unique tissue and cellular distributions, resulting in different patterns of phototoxic damage histologically and cytologically[2].
Violet light excites the delocalized electrons in porphyrins. If the energy is not given out as red fluorescent light, it is passed onto oxygen to form tissue damaging free radicals. (Source: Sarkany, R. P. (2008).Photodermatol. Photoimmunol. Photomed. 24(2), 102-108.)

Weight of evidence:
The WOE for tyhis KER is strong.

Biological plausibility:
The mechanism by which porphyrins cause tissue damage is well understood[1][2]

Empirical evidence:
Include consideration of temporal concordance here
Uroporphyria is defined as the accumulation and excretion of uroporphyrin, heptacarboxyl- and hexacarboxyl porphyrin: collectively referred to as highly carboxylated porphyrins (HCPs)[3]. It is the animal model equivalent to the human disorder, porphyria cutanea tarda[4].

Uncertainties and inconsistencies:
No current inconsistencies to report.

Quantitative understanding:
Is it known how much change in the first event is needed to impact the second? Are there known modulators of the response-response relationships? Are there models or extrapolation approaches that help describe those relationships?
Humans
According to the U.S. National Library of Medicine[5], red blood cell porphyrin levels in healthy individuals should lie within the following ranges:
- Total porphyrin levels: 16 to 60 mcg/dL
- Coproporphyrin level: < 2 mcg/dL
- Protoporphyrin level: 16 to 60 mcg/dL
- Uroporphyrin level: < 2 mcg/dL
The European Porphyria Network details the minimum laboratory requirements necessary for diagnosing each type of porphyria [6].
Rodents
Studies in mice show trace amount of hepatic and urinary porphyrins in normal individuals (total porphyrins <1 nmol/g liver and < 1 µM, respectively)[7,8,9]. Healthy rats were shown to have total hepatic porphyrin levels ranging from 0.78-1.22 nmol/g liver[10], and urinary excretion of uroporphyrin < 5 µg a day[11].
Birds
Fox and colleagues (1988)[12] screened for highly carboxylated porphyrins (HCPs) in 8 wild bird species in relatively uncontaminated areas, and found that healthy individuals should contain no more than 25 pmol HCPs/g liver. The livers of puffins, chickens, quail, doves and finches and herring gulls contained 4 to 24 pmol HCPs/g and fulmars and murres contained a maximum of 12 pmol HPCs/g liver.

Taxonomic applicability:
This relationship exists in birds[3] and mammals, including humans[4].

References:
- ↑ 1.0 1.1 Caballes F.R., Sendi, H., and Bonkovsky, H. L. (2012). Hepatitis C, porphyria cutanea tarda and liver iron: an update. Liver Int. 32 (6), 880-893.
- ↑ 2.0 2.1 Sarkany, R. P. (2008). Making sense of the porphyrias. Photodermatol. Photoimmunol. Photomed. 24 (2), 102-108.
- ↑ 3.0 3.1 Kennedy, S. W., and Fox, G. A. (1990) Highly carboxylated porphyrins as a biomarker of polyhalogenated aromatic hydrocarbon exposure in wildlife: Confirmation of their presence in Great Lakes herring gull chicks in the early 1970s and important methodological details. Chemosphere 21 (3), 407-415.
- ↑ 4.0 4.1 Smith, A. G., and Elder, G. H. (2010) Complex gene-chemical interactions: hepatic uroporphyria as a paradigm. Chem. Res. Toxicol. 23 (4), 712-723.
- ↑ [ https://www.nlm.nih.gov/medlineplus/ency/article/003372.htm]"Diagnostic blood test for porphyria "
- ↑ [ http://porphyria.eu/en/content/laboratory-diagnosis]"Diagnosis of Porphyrias "
- Phillips, J. D., Jackson, L. K., Bunting, M., Franklin, M. R., Thomas, K. R., Levy, J. E., Andrews, N. C., and Kushner, J. P. (2001). A mouse model of familial porphyria cutanea tarda. Proc. Natl. Acad. Sci. U. S. A 98(1), 259-264.
-
Gorman, N., Ross, K. L., Walton, H. S., Bement, W. J., Szakacs, J. G., Gerhard, G. S., Dalton, T. P., Nebert, D. W., Eisenstein, R. S., Sinclair, J. F., and Sinclair, P. R. (2002). Uroporphyria in mice: thresholds for hepatic CYP1A2 and iron. Hepatology 35(4), 912-921.
-
Smith, A. G., Clothier, B., Carthew, P., Childs, N. L., Sinclair, P. R., Nebert, D. W., and Dalton, T. P. (2001). Protection of the Cyp1a2(-/-) null mouse against uroporphyria and hepatic injury following exposure to 2,3,7,8-tetrachlorodibenzo-p-dioxin. Toxicol. Appl. Pharmacol. 173(2), 89-98.
-
Bohrer, H., Schmidt, H., Martin, E., Lux, R., Bolsen, K., and Goerz, G. (1995). Testing the porphyrinogenicity of propofol in a primed rat model. Br. J. Anaesth. 75(3), 334-338.
-
Goldstein, J. A., Linko, P., and Bergman, H. (1982). Induction of porphyria in the rat by chronic versus acute exposure to 2,3,7,8-tetrachlorodibenzo-p-dioxin. Biochem. Pharmacol. 31(8), 1607-1613.
-
Fox, G.A., Kennedy, S.W. and Nordstrom, R.J. (1988) Porphyria In Herring Gulls: A Biochemical Response To Chemical Contamination Of Great Lakes Food Chains. Env. Tox. Chem. 7, 831-9.